A KEGG ortholog group

Reactions catalysed:
- Tropine + Phenyllactylglucose <=> Littorine + D-Glucose (R08432)

Pathways:
- Tropane, piperidine and pyridine alkaloid biosynthesis (map00960)
- Metabolic pathways (map01100)
- Biosynthesis of secondary metabolites (map01110)

Functional classification:
- Enzymes > 2. Transferases > 2.4  Glycosyltransferases > 2.4.1  Hexosyltransferases > 2.4.1.400  this ortholog

Name of this ortholog: littorine synthase
KEGG ortholog K25583
Symbol: LS
EC: 2.4.1.400

References:
- Qiu F et al. Functional genomics analysis reveals two novel genes required for littorine biosynthesis. New Phytol 225:1906-1914 (2020) PMID:31705812
